Organism: Salmonella paratyphi A (strain AKU_12601)

Member: Glycerol-3-phosphate acyltransferase, gene plsY (SSPA2871), UniProt B5BG18, EC 2.3.1.15, 2.3.1.n5
  sn-glycerol 3-phosphate + an acyl-CoA = a 1-acyl-sn-glycero-3-phosphate + CoA [RHEA:15325]
  a fatty acyl-[ACP] + sn-glycerol 3-phosphate = a 1-acyl-sn-glycero-3-phosphate + holo-[ACP] [RHEA:42300]
  Location: Cell inner membrane; Multi-pass membrane protein
  Evidence for the pathway: by sequence model

Pathway: phospholipid metabolism (lipid metabolism) in Salmonella paratyphi A (strain AKU_12601).
